Organism: Homo sapiens

Regulation collected from pathway and interaction resources:
AKT1 (RAC-alpha serine/threonine-protein kinase) acts on [this gene product] [PhosphoSite, Reactome, iPTMnet; PMID 23431171]
ATM (Serine-protein kinase ATM) acts on [this gene product] [SPIKE; PMID 17525332]
Signalling regulators without a cited paper, each activates [this gene product]: NCOA2 [Wang]
E2F4 (Transcription factor E2F4) regulates transcription of [this gene product] [HTRIdb; PMID 17531812]
FOXP3 (Forkhead box protein P3) regulates transcription of [this gene product] [HTRIdb; PMID 20554955]
Transcription factors without a cited paper, each represses transcription of [this gene product]: YY1 [HOCOMOCO, JASPAR, ORegAnno, DoRothEA confidence A]
hsa-miR-206 targets the mRNA of [this gene product] [miRDeathDB; PMID 20519629]
Phosphorylation at Thr369 by AKT1 [PhosphoSite, Reactome]
Binding partners, no direction known: ATN1 [HPRD, SPIKE; PMID 16713569]; ATXN1 [HPRD, SPIKE; PMID 16713569]; H3-4 [BioGRID, HINT; PMID 22713874, 23063713, 23431171]; [this gene product] [BioGRID, HINT; PMID 36537216, 24150941]; RERE [HPRD, SPIKE; PMID 16713569]

Intercellular roles and location: intracellular, receptor

Target: KAT6A
Identifier: Q92794
Protein name: Histone acetyltransferase KAT6A